L-valine biosynthesis in Granulibacter bethesdensis (strain ATCC BAA-1260 / CGDNIH1)

Class: Amino-acid biosynthesis

Sub-pathway: L-valine from pyruvate
Step 2 of 4: Ketol-acid reductoisomerase (NADP(+)), gene ilvC (GbCGDNIH1_1478), UniProt Q0BS26, EC 1.1.1.86
  (2R)-2,3-dihydroxy-3-methylbutanoate + NADP(+) = (2S)-2-acetolactate + NADPH + H(+) [RHEA:22068]
  (2R,3R)-2,3-dihydroxy-3-methylpentanoate + NADP(+) = (S)-2-ethyl-2-hydroxy-3-oxobutanoate + NADPH + H(+) [RHEA:13493]
  Cofactors: Mg(2+)
  Evidence for the pathway: by sequence model
Step 3 of 4: Dihydroxy-acid dehydratase, gene ilvD (GbCGDNIH1_1938), UniProt Q0BQR6, EC 4.2.1.9
  (2R)-2,3-dihydroxy-3-methylbutanoate => 3-methyl-2-oxobutanoate + H2O [RHEA:24809]
  (2R,3R)-2,3-dihydroxy-3-methylpentanoate => (S)-3-methyl-2-oxopentanoate + H2O [RHEA:27694]
  Cofactors: [2Fe-2S] cluster, Mg(2+)
  Evidence for the pathway: by sequence model
